Compound: N-Hydroxy-IQ
KEGG compound C20289

Pathways:
Chemical carcinogenesis - DNA adducts (map05204)
